Integrated breast cancer pathway
Homo sapiens pathway, WikiPathways WP1984
Classified as: breast cancer; breast cancer pathway; cancer pathway

This pathway incorporates the most important proteins for breast cancer. The Rp score from the Connectivity-Maps (C-Maps) webserver was used to determine the rank of the most important proteins in breast cancer. These proteins were then used to determine the most important pathways involved in breast cancer by using the Human Pathway Database (HPD). The pathways retrieved from the Human Pathway Database were from several sources such as Protein Lounge, BioCarta, KEGG, and NCI-Nature. The pathways were then annotated. Protein-protein relations for the most important proteins for breast cancer were determined by annotating the pathways and by literature review. The protein-protein interactions are mapped onto this pathway.


Proteins on this pathway have targeted assays available via the CPTAC Assay Portal.

Steps of the pathway (the order is not curated; it follows the arrows of the diagram):
1. Hydroxyurea inhibits CDC25A [nucleus]
2. Hydroxyurea stimulates ATM [nucleus]
3. Hydroxyurea stimulates CHK2 (CHEK2) [nucleus]
4. Hydroxyurea inhibits BRCA1 [nucleus]
5. Hydroxyurea stimulates CDK2 [nucleus]
6. Hydroxyurea inhibits BLM [nucleus]
7. Hydroxyurea inhibits CHK1 (CHEK1) [nucleus]
8. Hydroxyurea stimulates RAD54L [nucleus]
9. CDC25A [nucleus] inhibits WEE1 [nucleus] (Molecular Mechanisms of Cancer Protein lounge)
10. CDC25A [nucleus] stimulates CDK4 [nucleus] (Molecular Mechanisms of Cancer Protein Lounge)
11. WEE1 [nucleus] inhibits CDC25A [nucleus] (Molecular Mechanisms of Cancer Protein Lounge)
12. CDK4 [nucleus] inhibits PPRB/RB (RB1) [nucleus] (Molecular Mechanisms of Cancer)
13. CDK4 [nucleus] stimulates E2F1 [nucleus] (p53 Signaling Protein Lounge)
14. PPRB/RB (RB1) [nucleus] stimulates E2F1
15. E2F1 stimulates BARD1
16. E2F1 stimulates ER (FER)
17. ER (FER) stimulates P38 (USP38)
18. ER (FER) stimulates BRCA1
19. ER (FER) stimulates P13 (LGALS13)
20. ER (FER) stimulates [Cell survival and Proliferation]
21. BRCA1 inhibits ER (FER)
22. BRCA1 stimulates AR (EDAR)
23. AR (EDAR) inhibits ER (FER)
24. AR (EDAR) inhibits [Cell survival and Proliferation]
25. AR (EDAR) stimulates CYP19A1
26. CYP19A1 stimulates E2F1
27. P13 (LGALS13) stimulates AKT1
28. P13 (LGALS13) stimulates ERK (CERK)
29. AKT1 inhibits TSC1 (Molecular Mechanisms of Cancer Protein Lounge)
30. AKT1 stimulates PAK1
31. AKT1 stimulates MDM2 (Molecular Mechanisms of Cancer Protein Lounge)
32. AKT1 stimulates ER (FER)
33. AKT1 inhibits GSK3A (Molecular Mechanisms of Cancer Protein Lounge)
34. AKT1 inhibits BAD [mitochondria] (Molecular Mechanisms of Cancer Protein Lounge)
35. AKT1 stimulates [Cell Survival]
36. AKT1 stimulates FOXO1
37. AKT1 stimulates CREB (CREB1)
38. AKT1 inhibits CASP9
39. TSC1 inhibits RHEB (Molecular Mechanisms of Cancer Protein Lounge)
40. MDM2 inhibits P53 (TP53) (Molecular Mechanisms of Cancer Protein Lounge)
41. P53 (TP53) stimulates NOXA1 [mitochondria] (Molecular Mechanisms of Cancer Protein Lounge)
42. NOXA1 [mitochondria] inhibits BCL2 [mitochondria]
43. BCL2 [mitochondria] stimulates MMP1 [mitochondria]
44. GSK3A inhibits CCND1 [nucleus] (Molecular Mechanisms of Cancer)
45. BAD [mitochondria] inhibits BCL2 [mitochondria]
46. CASP9 stimulates CASP3
47. CASP3 stimulates [Apoptosis]
48. E2F1 [nucleus] inhibits PPRB/RB (RB1) [nucleus] (Pancreatic Cancer KEGG)
49. ATM [nucleus] inhibits P53 (TP53) [nucleus] (ATM Signaling Pathway, BioCarta)
50. ATM [nucleus] stimulates CHK2 (CHEK2) [nucleus] (BRCA1 Pathway Protein Lounge)
51. ATM [nucleus] stimulates CHK1 (CHEK1) [nucleus] (ATM Signaling Pathway, BioCarta)
52. ATM [nucleus] stimulates BRCA2 [nucleus]
53. P53 (TP53) [nucleus] stimulates MDM2
54. P53 (TP53) [nucleus] inhibits GCR (HMGCR) [nucleus]
55. P53 (TP53) [nucleus] stimulates PTEN [nucleus] (p53 Signaling Portein Lounge)
56. P53 (TP53) [nucleus] stimulates UBP21 (USP21) [nucleus] (DNA Repair Mechanisms)
57. P53 (TP53) [nucleus] stimulates [Cell Cycle arrest] [nucleus]
58. P53 (TP53) [nucleus] stimulates AQP73 [nucleus] (DNA Repair Mechanisms, Protein Lounge)
59. GCR (HMGCR) [nucleus] stimulates GADD45A [nucleus] (Cell Cycle: G2/M Checkpoint)
60. GADD45A [nucleus] stimulates PPRB/RB (RB1) [nucleus] (Cell Cycle: G2/M Checkpoint)
61. [Cell Cycle arrest] [nucleus] inhibits [Cancer Development]
62. CHK2 (CHEK2) [nucleus] inhibits CDC25A [nucleus] (Molecular Mechanisms of Cancer Protein Lounge)
63. CHK2 (CHEK2) [nucleus] stimulates P53 (TP53) [nucleus]
64. CHK2 (CHEK2) [nucleus] stimulates BRCA1 [nucleus] (BRCA1 Pathway Protein Lounge)
65. CHK2 (CHEK2) [nucleus] inhibits M (ATM Signaling Pathway, BioCarta)
66. CHK2 (CHEK2) [nucleus] stimulates TFPI [nucleus]
67. BRCA1 [nucleus] stimulates PPRB/RB (RB1) [nucleus] (BRCA1 Pathway Protein Lounge)
68. BRCA1 [nucleus] binds P53 (TP53) [nucleus] (p53 Signalin Protein Lounge)
69. BRCA1 [nucleus] stimulates STAT1 [nucleus] (BRCA1 Pathway Protein Lounge)
70. BRCA1 [nucleus] stimulates E2F1 [nucleus] (BRCA1 Pathway Protein Lounge)
71. BRCA1 [nucleus] stimulates ATF1 [nucleus] (BRCA1 Pathway Protein Lounge)
72. BRCA1 [nucleus] stimulates BARD1 [nucleus]
73. BRCA1 [nucleus] stimulates HDAC1 [nucleus] (BRCA1 Pathway Protein Lounge)
74. BRCA1 [nucleus] stimulates PLK3CA [nucleus] (BRCA1 Pathway Protein Lounge)
75. BRCA1 [nucleus] modifies BACH1 [nucleus] (BRCA1 Pathway Proetin Lounge)
76. BRCA1 [nucleus] stimulates BLM [nucleus] (BRCA1 Pathway Protein Lounge)
77. STAT1 [nucleus] stimulates DNA [nucleus] (Pancreatic Cancer KEGG)
78. DNA [nucleus] stimulates VEGFA [nucleus] (Pancreatic Cancer KEGG)
79. DNA [nucleus] stimulates [Proliferative genes] [nucleus]
80. VEGFA [nucleus] stimulates [Angiogenesis] [nucleus] (Pancreatic Cancer, KEGG)
81. BARD1 [nucleus] stimulates BRCA1 [nucleus]
82. HDAC1 [nucleus] inhibits P53 (TP53) [nucleus] (p53 Signaling Protein Lounge)
83. CHK1 (CHEK1) [nucleus] inhibits CDC25A [nucleus] (Molecular Mechanisms of Cancer, Protein Lounge)
84. CHK1 (CHEK1) [nucleus] stimulates P53 (TP53) [nucleus] (p53 Signaling Protein Lounge)
85. CHK1 (CHEK1) [nucleus] inhibits M (ATM Signaling Pathway, BioCarta)
86. BRCA2 [nucleus] stimulates RAD54L [nucleus]
87. CDK2 [nucleus] stimulates E2F1 [nucleus] (p53 Signaling Protein Lounge)
88. Dihydrotestosterone inhibits GCR (HMGCR) [nucleus] (PMID 9688941)
89. Dihydrotestosterone stimulates ANDR (AR) [nucleus]
90. Dihydrotestosterone stimulates DHT (DHTKD1)
91. Dihydrotestosterone inhibits SMAD4 [nucleus]
92. Dihydrotestosterone stimulates SMAD3 (SMAD4) (PMID 16597033)
93. ANDR (AR) [nucleus] stimulates [Transcription] [nucleus]
94. DHT (DHTKD1) stimulates AR (EDAR)
95. DHT (DHTKD1) stimulates NCOA3 [nucleus]
96. NCOA3 [nucleus] stimulates [Transcription] [nucleus]
97. SMAD3 (SMAD4) stimulates UBE2F [nucleus] (Molecular Mechanisms of Cancer, Protein Lounge)
98. SMAD3 (SMAD4) stimulates SMAD4 [nucleus] (Molecular Mechanisms of Cancer)
99. UBE2F [nucleus] stimulates JKIP1 (JAKMIP1) [nucleus] (Molecular Mechanisms of Cancer, Protein Lounge)
100. JKIP1 (JAKMIP1) [nucleus] inhibits CDK2 [nucleus] (Molecular Mechanisms of Cancer, Protein Lounge)
101. CDK2 [nucleus] inhibits PPRB/RB (RB1) [nucleus] (Molecular Mechanisms of Cancer, Protein Lounge)
102. Bleomycin stimulates RAD51 [nucleus] (PMID 11356332)
103. Bleomycin inhibits SMAD4 [nucleus] (PMID 16438734)
104. Bleomycin inhibits SMAD4 (SMAD2)
105. Bleomycin inhibits SMAD3 (SMAD4) (PMID 16438734)
106. RAD51 [nucleus] stimulates S (ATM Signaling Pathway BioCarta)
107. RAD51 [nucleus] stimulates RAD54L [nucleus]
108. S leads to G2
109. G2 leads to M (this step stimulates PLK1 [nucleus]; this step inhibits MYT1 [nucleus])
110. SMAD4 (SMAD2) stimulates UBE2F [nucleus] (Molecular Mechanisms of Cancer, Protein Lounge)
111. SMAD4 (SMAD2) stimulates SMAD2 [nucleus] (Molecular Mechanisms of Cancer, Protein Lounge)
112. SMAD2 [nucleus] inhibits ZMIZ1 [nucleus] (Molecular Mechanisms of Cancer, Protein Lounge)
113. SMAD2 [nucleus] stimulates UBP15 (USP15) [nucleus] (Molecular Mechanisms of Cancer, Protein Lounge)
114. SMAD2 [nucleus] stimulates JKIP1 (JAKMIP1) [nucleus] (Molecular Mechanisms of Cancer Protein Lounge)
115. SMAD2 [nucleus] stimulates CIP1 (CCNB1IP1) [nucleus] (Molecular Mechanisms of Cancer, Protein Lounge)
116. SMAD2 [nucleus] inhibits MAX [nucleus] (Molecular Mechanisms of Cancer, Protein Lounge)
117. UBP15 (USP15) [nucleus] inhibits CDK4 [nucleus] (Molecular Mechanisms of Cancer, Protein Lounge)
118. CIP1 (CCNB1IP1) [nucleus] inhibits CDK2 [nucleus] (Molecular Mechanisms of Cancer, Protein Lounge)
119. MAX [nucleus] stimulates ODC1 [nucleus]
120. Cycloheximide inhibits E2F1
121. Cycloheximide inhibits AKT1
122. Cycloheximide inhibits MPIP2 (CDC25B)
123. Cycloheximide stimulates CREB (CREB1)
124. Cycloheximide inhibits CCND1 [nucleus]
125. Cycloheximide inhibits PPRB/RB (RB1) [nucleus]
126. Cycloheximide inhibits CDC25A [nucleus]
127. Cycloheximide stimulates P85A (NUP85) [nucleus]
128. Cycloheximide inhibits ANDR (AR) [nucleus]
129. Cycloheximide inhibits P53 (TP53) [nucleus]
130. Cycloheximide stimulates ESR1 [nucleus]
131. Cycloheximide inhibits CBP (MYCBP2) [nucleus]
132. Cycloheximide inhibits BRCA1 [nucleus]
133. Cycloheximide stimulates PLK3CA [nucleus]
134. Cycloheximide inhibits CDH1 [nucleus]
135. Cycloheximide stimulates BLM [nucleus]
136. Cycloheximide inhibits CHK1 (CHEK1) [nucleus]
137. Cycloheximide stimulates CASP3
138. Cycloheximide stimulates MYC [nucleus]
139. Cycloheximide stimulates BRCA2 [nucleus]
140. Cycloheximide stimulates JUN [nucleus]
141. Cycloheximide stimulates SP1 [nucleus]
142. Cycloheximide inhibits CASP8 [nucleus]
143. P85A (NUP85) [nucleus] stimulates [Transcription] [nucleus]
144. ESR1 [nucleus] stimulates JUN [nucleus]
145. JUN [nucleus] stimulates [Cell proliferation] [nucleus]
146. CBP (MYCBP2) [nucleus] stimulates P53 (TP53) [nucleus]
147. CDH1 [nucleus] stimulates CHK1 (CHEK1) [nucleus]
148. MYC [nucleus] stimulates MAX [nucleus]
149. SP1 [nucleus] inhibits GRN
150. GRN stimulates BAD [mitochondria]
151. CASP8 [nucleus] stimulates CASP3 [nucleus]
152. CASP3 [nucleus] stimulates GDI (GDI1) [nucleus]
153. GDI (GDI1) [nucleus] stimulates JUN [nucleus]
154. Methyl Methanesulfonate stimulates BLM [nucleus]
155. Methyl Methanesulfonate stimulates CHK1 (CHEK1) [nucleus]
156. Methyl Methanesulfonate stimulates GDI (GDI1) [nucleus] (PMID 15701627)
157. Methyl Methanesulfonate stimulates RAD51 [nucleus] (PMID 10022864)
158. Methyl Methanesulfonate stimulates JUN [nucleus]
159. Donepezil stimulates EP300 [nucleus]
160. Dexamethasone inhibits AKT1
161. Dexamethasone stimulates GRN
162. Dexamethasone inhibits IRS1
163. Dexamethasone stimulates ER (FER)
164. Dexamethasone stimulates FOXO1
165. Dexamethasone stimulates CREB (CREB1)
166. Dexamethasone stimulates EP300 [nucleus]
167. Dexamethasone stimulates CDC25A [nucleus]
168. Dexamethasone stimulates P85A (NUP85) [nucleus]
169. Dexamethasone stimulates ANDR (AR) [nucleus]
170. Dexamethasone inhibits P53 (TP53) [nucleus]
171. Dexamethasone stimulates ESR1 [nucleus]
172. Dexamethasone stimulates IKKA (CHUK) [nucleus]
173. Dexamethasone inhibits CDK2 [nucleus]
174. Dexamethasone stimulates PLK3CA [nucleus]
175. Dexamethasone stimulates CDH1 [nucleus]
176. Dexamethasone stimulates CTNB1 (CTNNB1) [nucleus]
177. Dexamethasone inhibits MYC [nucleus]
178. Dexamethasone stimulates RAF (ARAF) [nucleus]
179. Dexamethasone stimulates ANXA1
180. Dexamethasone stimulates JUN [nucleus]
181. Dexamethasone stimulates SP1 [nucleus]
182. Dexamethasone stimulates CASP8 [nucleus]
183. Dexamethasone stimulates IKKA (CHUK)
184. IRS1 inhibits P13 (LGALS13)
185. CTNB1 (CTNNB1) [nucleus] stimulates MYC [nucleus]
186. CTNB1 (CTNNB1) [nucleus] stimulates Proteasome
187. CTNB1 (CTNNB1) [nucleus] stimulates TCF/LEF
188. Proteasome stimulates [CTNB1 degradation]
189. TCF/LEF stimulates MYC
190. RAF (ARAF) [nucleus] stimulates SMEK1 (PPP4R3A) [nucleus] (Chronic Myeloid Leukemia, KEGG)
191. SMEK1 (PPP4R3A) [nucleus] stimulates CERK [nucleus] (Chronic Myeloid Leukemia, KEGG)
192. CERK [nucleus] stimulates DNA [nucleus] (Pancreatic Cancer KEGG)
193. CERK [nucleus] stimulates NCOA2 (NCOA3) [nucleus]
194. NCOA2 (NCOA3) [nucleus] stimulates [Proliferative genes] [nucleus]
195. ANXA1 inhibits CERK1
196. ANXA1 inhibits MAP3K13
197. CERK1 stimulates SELK (SELENOK)
198. SELK (SELENOK) stimulates ZN655 (ZNF655) [nucleus]
199. IKKA (CHUK) stimulates NFKB1
200. NFKB1 stimulates [Cell Survival]
201. Tetradecanoylphorbol Acetate inhibits E2F1
202. Tetradecanoylphorbol Acetate stimulates ITPKC
203. Tetradecanoylphorbol Acetate inhibits CDK2 [nucleus]
204. Tetradecanoylphorbol Acetate stimulates MYC [nucleus] (PMID 7966593)
205. Tetradecanoylphorbol Acetate stimulates RAF (ARAF) [nucleus] (PMID 8182145)
206. Tetradecanoylphorbol Acetate stimulates JUN [nucleus] (PMID 16087680)
207. Tetradecanoylphorbol Acetate inhibits SMAD3 (SMAD4)
208. ITPKC stimulates ZN655 (ZNF655)
209. ZN655 (ZNF655) stimulates ZN655 (ZNF655) [nucleus]
210. ZN655 (ZNF655) stimulates [Apoptosis] [nucleus]
211. ZN655 (ZNF655) stimulates FADD [nucleus]
212. ZN655 (ZNF655) stimulates P53 (TP53) [nucleus] (p53 Signaling Protein Lounge)
213. FADD [nucleus] stimulates P53 (TP53) [nucleus]
214. Penicillin G inhibits PPRB/RB (RB1) [nucleus]
215. Mitomycin inhibits PPRB/RB (RB1) [nucleus]
216. Mitomycin inhibits P53 (TP53) [nucleus]
217. Mitomycin stimulates MSH2 [nucleus] (PMID 11003670)
218. Mitomycin stimulates RAD51 [nucleus]
219. Mitomycin inhibits BRCA2 [nucleus]
220. Nocodazole inhibits CDC25A [nucleus] (PMID 8758926)
221. Nocodazole inhibits CDC25A [nucleus]
222. Nocodazole stimulates P53 (TP53) [nucleus] (PMID 12221076)
223. Nocodazole stimulates ESR1 [nucleus]
224. Nocodazole inhibits CHK1 (CHEK1) [nucleus] (PMID 7859292)
225. Nocodazole stimulates RAF (ARAF) [nucleus]
226. Estradiol stimulates ERAL1
227. Estradiol stimulates MPIP1 (CDC25A)
228. Estradiol stimulates MDM2
229. Estradiol stimulates IRS1
230. Estradiol stimulates CREB (CREB1)
231. Estradiol stimulates EP300 [nucleus]
232. Estradiol inhibits NCOA3 [nucleus]
233. Estradiol stimulates PPRB/RB (RB1) [nucleus]
234. Estradiol stimulates GCR (HMGCR) [nucleus]
235. Estradiol stimulates P85A (NUP85) [nucleus]
236. Estradiol inhibits ANDR (AR) [nucleus]
237. Estradiol stimulates PTEN [nucleus]
238. Estradiol stimulates ESR1 [nucleus]
239. Estradiol stimulates CBP (MYCBP2) [nucleus]
240. Estradiol stimulates AKT1 [nucleus]
241. Estradiol stimulates BRCA1 [nucleus]
242. Estradiol stimulates CDK2 [nucleus]
243. Estradiol stimulates PLK3CA [nucleus]
244. Estradiol stimulates NCOA2 (NCOA3) [nucleus]
245. Estradiol stimulates CDH1 [nucleus]
246. Estradiol stimulates MSH2 [nucleus]
247. Estradiol stimulates MYC [nucleus]
248. Estradiol inhibits RAF (ARAF) [nucleus]
249. Estradiol stimulates BRCA2 [nucleus]
250. Estradiol stimulates JUN [nucleus]
251. Estradiol stimulates EGFR [nucleus]
252. Estradiol inhibits SMAD3 (SMAD4)
253. MPIP1 (CDC25A) stimulates AKT1
254. AKT1 [nucleus] inhibits BAD [nucleus] (Chronic Myeloid Leukemia, KEGG)
255. AKT1 [nucleus] stimulates MDM2 [nucleus] (Chronic Myeloid Leukemia, KEGG)
256. AKT1 [nucleus] inhibits FOSL2 [nucleus] (Chronic Myeloid Leukemia, KEGG)
257. AKT1 [nucleus] stimulates IKKA (CHUK) [nucleus] (Chronic Myeloid Leukemia)
258. AKT1 [nucleus] stimulates IKKA (CHUK)
259. AKT1 [nucleus] inhibits TSC1
260. MDM2 [nucleus] inhibits P53 (TP53) [nucleus] (Molecular Mechanisms of Cancer)
261. EGFR [nucleus] stimulates JAK1 [nucleus] (Pancreatic Cancer KEGG)
262. JAK1 [nucleus] stimulates STAT1 [nucleus] (Pancreatic Cancer KEGG)
263. Hydrocortisone inhibits GCR (HMGCR) [nucleus]
264. Hydrocortisone stimulates ANDR (AR) [nucleus] (PMID 1199706)
265. Hydrocortisone stimulates CBP (MYCBP2) [nucleus]
266. Hydrocortisone stimulates ANXA1
267. Plicamycin inhibits MYC [nucleus] (PMID 2147360)
268. Plicamycin inhibits SP1 [nucleus]
269. Flutamide inhibits PPRB/RB (RB1) [nucleus]
270. Flutamide inhibits ANDR (AR) [nucleus] (PMID 10363963)
271. Flutamide stimulates AHR [nucleus]
272. AHR [nucleus] stimulates ESR1 [nucleus]
273. Corticosterone stimulates GCR (HMGCR) [nucleus]
274. Corticosterone inhibits JUN [nucleus]
275. Ampicillin inhibits PPRB/RB (RB1) [nucleus]
276. Tamoxifen stimulates E2F1
277. Tamoxifen stimulates AKT1
278. Tamoxifen inhibits IRS1
279. Tamoxifen stimulates ER (FER)
280. Tamoxifen stimulates ZN655 (ZNF655)
281. Tamoxifen inhibits NCOA3 [nucleus]
282. Tamoxifen stimulates P85A (NUP85) [nucleus]
283. Tamoxifen inhibits P53 (TP53) [nucleus]
284. Tamoxifen stimulates PTEN [nucleus]
285. Tamoxifen inhibits ESR1 [nucleus]
286. Tamoxifen stimulates CDK2 [nucleus]
287. Tamoxifen stimulates CDH1 [nucleus]
288. Tamoxifen stimulates MYC [nucleus]
289. Tamoxifen stimulates BRCA2 [nucleus]
290. Tamoxifen stimulates JUN [nucleus]
291. Conjugated Estrogens stimulates ESR1 [nucleus]
292. Lithium Chloride stimulates CTNB1 (CTNNB1) [nucleus] (PMID 17623674)
293. NF1 inhibits RRAS (Molecular Mechanisms of Cacner)
294. RRAS stimulates RHO (Molecular Mechanisms of Cancer Protein Lounge)
295. RRAS stimulates BRAF
296. RHO stimulates CDC42 (Molecular mechanisms of Cancer Protein Lounge)
297. CDC42 stimulates RAC1 (Molecular Mechanisms of Cancer Protein Lounge)
298. RAC1 stimulates ZN655 (ZNF655) (Molecular Mechanisms of Cancer Protein Lounge)
299. BRAF stimulates SMEK2 (PPP4R3B)
300. SMEK2 (PPP4R3B) stimulates CERK1
301. DAG1 stimulates PKCB1 (ZMYND8) (Molecular Mechanisms of Cancer Protein Lounge)
302. PKCB1 (ZMYND8) stimulates RASGRP3 (Molecular mechaninsms of Cancer Proein Lounge)
303. RASGRP3 stimulates KRAS (Molecular Mechanisms of Cancer Protein Lounge)
304. KRAS stimulates MPIP1 (CDC25A)
305. ALKB1 (ALKBH1) stimulates TSC1 (Molecular Mechanisms of Cancer Protein Lounge)
306. ABC3G (APOBEC3G) stimulates RAP1A (Molecular Mechanisms of Cancer)
307. RAP1A stimulates BRAF (Molecular Mechanisms of Cancer)
308. IPKA (PKIA) stimulates RAP1A
309. RALA stimulates RALGAPA1 (Molecular Mechanisms of Cancer Protein lounge)
310. RALGAPA1 stimulates RAC1 (Molecular Mechanisms of Cancer Protein Lounge)
311. P13K (AL450469.1) stimulates AKT1
312. Raloxifene inhibits ESR1 [nucleus]
313. RASGEF1A stimulates KRAS
314. MIR21 inhibits E2F1 (PMID 19528081)
315. MIR21 inhibits BCL2 [mitochondria] (PMID 17072344)
316. MIR21 inhibits NCOA3 [nucleus] (PMID 19528081)
317. HIPK2 stimulates P53 (TP53) [nucleus] (p53 Signaling Protein Lounde)
318. MAPKs (MAPK1) stimulates ER (FER)
319. Paclitaxel inhibits BCL2 [mitochondria]
320. CSNK1D stimulates P53 (TP53) [nucleus] (p53 Signaling Protein Lounge)
321. AURKA inhibits P53 (TP53) [nucleus]
322. Fluoxymesterone stimulates AR (EDAR)
323. Fluoxymesterone inhibits ESR1 [nucleus]
324. BAK (BAK1) [mitochondria] stimulates MMP1 [mitochondria]
325. SMCA4 (SMARCA4) [nucleus] stimulates ESR1 [nucleus]
326. SMCA4 (SMARCA4) [nucleus] stimulates BRCA2 [nucleus]
327. Fulvestrant inhibits ESR1 [nucleus]
328. ATR [nucleus] stimulates P53 (TP53) [nucleus] (p53 Signaling Protein Lounge)
329. ATR [nucleus] stimulates CHK1 (CHEK1) [nucleus] (Cell Cycle: G2/M Checkpoint)
330. (MIR29B1, MIR29B2) inhibits PTEN [nucleus] (PMID 21359530)
331. Testosterone stimulates AR (EDAR)
332. ABL1 stimulates P85 (PIK3R2)
333. P85 (PIK3R2) stimulates P13 (LGALS13)
334. PIAS1 [nucleus] modifies P53 (TP53) [nucleus] (p53 Signaling Protein Lounge)
335. DCAKD [nucleus] stimulates P53 (TP53) [nucleus] (p53 Signaling Protein Lounge)
336. PML [nucleus] binds P53 (TP53) [nucleus] (p53 Signaling Protein Lounge)
337. IMPA1 stimulates AR (EDAR)
338. IMPA1 stimulates PR (TPR)
339. PR (TPR) stimulates [Cell survival and Proliferation]
340. ATR [nucleus] stimulates PLK3 [nucleus]
341. CDK7 stimulates PPRB/RB (RB1) [nucleus]
342. SIRT1 [nucleus] inhibits P53 (TP53) [nucleus] (p53 Signaling Protein Lounge)
343. UBP21 (USP21) [nucleus] inhibits G1 (DNA Repair Mechanisms)
344. G1 leads to S
345. MIR21 [nucleus] inhibits PTEN [nucleus] (PMID 21820606)
346. MIR21 [nucleus] inhibits E2F1 [nucleus] (PMID 19528081)
347. MIR21 [nucleus] inhibits MSH2 [nucleus] (PMID 21047769)
348. Letrozole inhibits CYP19A1
349. WEE1 [nucleus] inhibits M (Cell Cycle: G2/M Checkpoint)
350. Anastrozole inhibits CYP19A1
351. RHO [nucleus] stimulates AKT1 [nucleus]
352. RHO [nucleus] stimulates IKKA (CHUK) [nucleus]
353. PLK1 [nucleus] stimulates CDC25A [nucleus] (Cell Cycle: G2/M Checkpoint)
354. PLK1 [nucleus] inhibits MYT1 [nucleus] (Cell Cycle: G2/M Checkpoint)
355. MYT1 [nucleus] inhibits [Cell Cycle arrest] [nucleus] (Cell Cycle: G2/M Checkpoint)
356. Exemstane inhibits CYP19A1
357. UBP16 (USP16) [nucleus] inhibits CDK4 [nucleus] (Molecular Mechanisms of Cancer, Protein Lounge)
358. RRAS [nucleus] stimulates SMEK1 (PPP4R3A) [nucleus] (Pancreatic Cancer Protein Lounge)
359. RRAS [nucleus] stimulates RAF (ARAF) [nucleus] (Chronic Myeloid Leukemia, KEGG)
360. SMEK1 (PPP4R3A) [nucleus] stimulates ZN655 (ZNF655) [nucleus] (Pancreatic Cancer KEGG)
361. SMEK1 (PPP4R3A) [nucleus] stimulates CERK [nucleus] (Pancreatic Cancer Protein Lounge)
362. ZN655 (ZNF655) [nucleus] stimulates DNA [nucleus] (Pancreatic Cancer KEGG)
363. ZN655 (ZNF655) [nucleus] stimulates SP1 [nucleus]
364. GR (PIGR) stimulates P13 (LGALS13)
365. GR (PIGR) stimulates ANXA1
366. ATM [nucleus] stimulates P53 (TP53) [nucleus] (Molecular Mechanisms of Cancer)
367. ATM [nucleus] stimulates NAB1 [nucleus]
368. NAB1 [nucleus] stimulates RAD51 [nucleus] (Molecular Mechanisms of Cancer)
369. ATR [nucleus] stimulates NAB1 [nucleus] (Molecular Mechanisms of Cancer Protein Lounge)
370. HDAC1/HDAC2 [nucleus] inhibits TFPI [nucleus]
371. TAB1 stimulates RPP38 [nucleus] (Molecular Mechanisms of Cancer, Protein Lounge)
372. RPP38 [nucleus] stimulates MAX [nucleus] (Molecular Mechanisms of Cancer, Protein Lounge)
373. RPP38 [nucleus] stimulates MYC [nucleus] (Molecular Mechanisms of Cancer, Protein Lounge)
374. FLIP1 (FILIP1) inhibits TRADD (Molecular Mechanisms of Cancer, Protein Lounge)
375. TRADD stimulates BID (Molecular Mechanisms of Cancer, Protein Lounge)
376. BID stimulates UBIM (FAU) [mitochondria] (Molecular Mechanisms of Cancer, Protein Lounge)
377. UBIM (FAU) [mitochondria] inhibits BCL2 [mitochondria]
378. [Gene Expression] stimulates BRCA1 [nucleus]
379. [Gene Expression] stimulates PHB (PHB1)
380. PHB (PHB1) stimulates [Anti-Apoptosis]
381. SMAD6 inhibits SMAD3 (SMAD4) (Molecular Mechanisms of Cancer, Protein Lounge)
382. SMAD7 inhibits BMPR2 (Molecular Mechanisms of Cancer, Protein Lounge)
383. BMPR2 stimulates SMAD1 (Molecular Mechanisms of Caner, Protein Lounge)
384. SMAD7 inhibits TGFR1 (TGFBR1) (Molecular Mechanisms of Cancer, Protein Lounge)
385. TGFR1 (TGFBR1) stimulates SMAD4 (SMAD2) (Molecular Mechanisms of Cancer, Protein Lounge)
386. TGFR1 (TGFBR1) stimulates TAK1L (MAP3K7CL) (Molecular Mechanisms of Cancer, Protein Lounge)
387. STK11 stimulates TSC2
388. TSC2 stimulates MTOR
389. MTOR stimulates [Angiogenesis] [nucleus]
390. RRAS binds CERK1 (Molecular Mechanisms of Cancer, Protein Lounge)
391. CERK1 stimulates SMAD4 (SMAD2) (Molecular mechanisms of Cancer, Protein Lounge)
392. CERK1 stimulates SMAD1 (Molecular Mechanisms of Cancer, Protein Lounge)
393. MIR21 inhibits MYC [nucleus] (PMID 19528081)
394. MIR21 inhibits MYC (PMID 19528081)
395. MIR21 inhibits BMPR2 (PMID 17991735)
396. BMPR1A stimulates BMPR2 (Molecular Mechanisms of Cancer, Protien Lounge)
397. Lapatnib inhibits EGFR [nucleus]

Also drawn, without a connecting line: BAX; Protein [nucleus]; HDAC1 [nucleus]; MSH6 [nucleus]; Q8NBS1 (ATP13A2) [nucleus]; MRE11 [nucleus]; XRCC3 [nucleus]; RAD50 [nucleus]; JUN; fra-1 (FOSL1); cyc-D; PPAR (FOSL1); FADD; TGFR2 (TGFBR2)

Gene products (159): NUP85, SMAD1, NOXA1, PLK3, ATR, CHUK, RPP38, EDAR, TPR, WEE1, MYT1, TAB1, MMP1, CDH1, FOSL1, E2F1, UBE2F, SMARCA4, CDC25A, BMPR2, GRN, RRAS, SMAD7, BAD, ZNF655, HIPK2, RASGRP3, CERK, MAP3K7CL, CHEK2, TGFBR1, PLK1, MIR21, MAP3K13, FADD, MDM2, RAC1, JUN, ATM, ERAL1, APOBEC3G, DHTKD1, MSH6, HDAC1, SMAD6, MAPK1, TSC1, BLM, CASP8, CASP9, IMPA1, RAD51, MRE11, RAP1A, GDI1, BCL2, RHO, ITPKC, KRAS, ZMYND8, USP38, PTEN, CSNK1D, CASP3, CREB1, SMAD2, BRCA1, IRS1, FAU, MYCBP2, BARD1, TGFBR2, RAD50, PIGR, MYC, CTNNB1, GSK3A, TP53, FER, NCOA3, MIR29B1, MSH2, JAKMIP1, PIK3R2, FILIP1, ESR1, USP15, CDK2, ATF1, AKT1, BRCA2, MAX, PPP4R3B, FOXO1, ALKBH1, ABL1, HMGCR, SELENOK, STK11, TSC2, RB1, TFPI, XRCC3, AHR, LGALS13, EP300, RHEB, ANXA1, CDC25B, SP1, AR, RASGEF1A, NAB1, NF1, DCAKD, SMAD4, BAX, PPP4R3A, AQP73, USP21, JAK1, FOSL2, STAT1, ATP13A2, BID, PHB1, EGFR, NFKB1, SIRT1, BMPR1A, BACH1, VEGFA, AL450469.1, CHEK1, AURKA, GADD45A, MTOR, ODC1, TRADD, RAD54L, ZMIZ1, BRAF, RALA, PML, USP16, CCNB1IP1, DAG1, CCND1, ARAF, CDC42, CDK4, BAK1, PIAS1, CDK7, PKIA, PAK1, CYP19A1, RALGAPA1, MIR29B2

Small molecules: Flutamide (PubChem-compound 3397), Lithium Chloride (PubChem-compound 433294), Dihydrotestosterone (HMDB0002961), Hydroxyurea (PubChem-compound 3657), Exemstane, Penicillin G (Chemspider 5693), Ampicillin (PubChem-compound 6249), Raloxifene (Chemspider 4859), Conjugated Estrogens, Cycloheximide (PubChem-compound 6197), Plicamycin (PubChem-compound 457831), Anastrozole (Chemspider 2102), Hydrocortisone (Wikidata Q26981430), Testosterone (Chemspider 5791), Donepezil (PubChem-compound 3152), Letrozole (Chemspider 3765), Dexamethasone (PubChem-compound 5743), Tamoxifen (PubChem-compound 2733526), Nocodazole (PubChem-compound 4122), Corticosterone (PubChem-compound 5753), Fulvestrant (PubChem-compound 104741), Tetradecanoylphorbol Acetate (CHEBI:37537), Methyl Methanesulfonate (PubChem-compound 4156), Mitomycin (CHEBI:25357), Paclitaxel (Chemspider 10368587), Fluoxymesterone (Chemspider 6205), Lapatnib (PubChem-compound 208908), Bleomycin (PubChem-compound 456190), Estradiol (PubChem-compound 5757)

Linked pathways: Apoptosis; Gene Expression; Transcription; Angiogenesis; Cancer Development; Cell proliferation; CTNB1 degradation; Cell Survival; Proliferative genes; Cell Cycle arrest; Cell survival and Proliferation; Anti-Apoptosis
Diagram labels: Cell Cycle; BASC Complex
Notes on components:
- CHK2 (CHEK2): Phosphorylated
- [Angiogenesis]: Example of Angiogenesis PW (homo sapiens)
- [Apoptosis]: Example Pw for apoptosis (homo sapiens)
Literature for components:
- Hydrocortisone: PMID 2828745
References:
- Horton JK et al. (2005) Poly(ADP-ribose) polymerase activity prevents signaling pathways for cell cycle arrest after DNA methylating agent exposure. J Biol Chem. PMID 15701627
- Ray R et al. (1990) Mithramycin selectively inhibits the transcriptional activity of a transfected human c-myc gene. Am J Med Sci. PMID 2147360
- Terasaki M et al. (1994) Interactions among endoplasmic reticulum, microtubules, and retrograde movements of the cell surface. Cell Motil Cytoskeleton. PMID 7859292
- Wang W et al. (2000) Possible association of BLM in decreasing DNA double strand breaks during DNA replication. EMBO J. PMID 10880455
- Fritz G et al. (1999) Activation of c-Jun N-terminal kinase 1 by UV irradiation is inhibited by wortmannin without affecting c-iun expression. Mol Cell Biol. PMID 10022864
- Gu RG et al. (2006) [Effect of dihydrotestosterone on the transcriptions and expressions of Smad3 and Smad4 in LNCaP cell line]. Zhonghua Nan Ke Xue. PMID 16597033
- Sweezey NB et al. (1998) Glucocorticoid receptor mRNA and protein in fetal rat lung in vivo: modulation by glucocorticoid and androgen. Am J Physiol. PMID 9688941
- Taplin ME et al. (1999) Selection for androgen receptor mutations in prostate cancers treated with androgen antagonist. Cancer Res. PMID 10363963
- Wang ZX et al. (2011) MicroRNA-21 modulates chemosensitivity of breast cancer cells to doxorubicin by targeting PTEN. Arch Med Res. PMID 21820606
- Paul R et al. (2001) Expression of E. coli RecA targeted to mitochondria of human cells. Mutat Res. PMID 11356332
- Su M et al. (2005) Recruitment of nuclear factor Y to the inverted CCAAT element (ICE) by c-Jun and E1A stimulates basal transcription of the bone sialoprotein gene in osteosarcoma cells. J Biol Chem. PMID 16087680
- Persianinov LS (1975) The use of electro-analgesia in obstetrics and gynecology. A survey by invitation. Acta Obstet Gynecol Scand. PMID 1199706
- Muأ±oz E et al. (1994) Tax induces nuclear translocation of NF-kappa B through dissociation of cytoplasmic complexes containing p105 or p100 but does not induce degradation of I kappa B alpha/MAD3. J Virol. PMID 7966593
- Franklin RA et al. (1994) Ligation of the T cell receptor complex results in activation of the Ras/Raf-1/MEK/MAPK cascade in human T lymphocytes. J Clin Invest. PMID 8182145
- Bhat-Nakshatri P et al. (2009) Estradiol-regulated microRNAs control estradiol response in breast cancer cells. Nucleic Acids Res. PMID 19528081
- . PMID 11003670
- Si ML et al. (2007) miR-21-mediated tumor growth. Oncogene. PMID 17072344
- Yu Y et al. (2010) Context-dependent bidirectional regulation of the MutS homolog 2 by transforming growth factor β contributes to chemoresistance in breast cancer cells. Mol Cancer Res. PMID 21047769
- Wang C et al. (2011) miR-29b regulates migration of human breast cancer cells. Mol Cell Biochem. PMID 21359530
- Paci C et al. (2006) P300 auditory event-related potentials and neuropsychological study during donepezil treatment in vascular dementia. Neurol Sci. PMID 16601937
- Zhang H et al. (2002) Nocodazole-induced p53-dependent c-Jun N-terminal kinase activation reduces apoptosis in human colon carcinoma HCT116 cells. J Biol Chem. PMID 12221076
- Hall LL et al. (1996) A brief staurosporine treatment of mitotic cells triggers premature exit from mitosis and polyploid cell formation. Cancer Res. PMID 8758926
- Frankel LB et al. (2008) Programmed cell death 4 (PDCD4) is an important functional target of the microRNA miR-21 in breast cancer cells. J Biol Chem. PMID 17991735
- Zhang M et al. (2007) Polarity of response to transforming growth factor-beta1 in proximal tubular epithelial cells is regulated by beta-catenin. J Biol Chem. PMID 17623674
- Ellis D et al. (1987) Glucocorticoids modulate renal glucocorticoid receptors and Na-K ATPase activity. Kidney Int. PMID 2828745
- Li YJ et al. (2006) EM703 improves bleomycin-induced pulmonary fibrosis in mice by the inhibition of TGF-beta signaling in lung fibroblasts. Respir Res. PMID 16438734